Enzyme class EC 1.15.-.-: Oxidoreductases > Acting on superoxide as acceptor

Members:

- EC 1.15.1.-: Acting on superoxide as acceptor
